Pathway: glycogen biosynthesis
Organism: Rhodospirillum rubrum (strain ATCC 11170 / ATH 1.1.1 / DSM 467 / LMG 4362 / NCIMB 8255 / S1)

Class: Glycan biosynthesis

Member: Glycogen synthase, gene glgA (Rru_A2245), UniProt Q2RS50, EC 2.4.1.21
  [(1->4)-alpha-D-glucosyl](n) + ADP-alpha-D-glucose = [(1->4)-alpha-D-glucosyl](n+1) + ADP + H(+) [RHEA:18189]
  Evidence for the pathway: by sequence model
Member: 1,4-alpha-glucan branching enzyme GlgB, gene glgB (Rru_A2576), UniProt Q2RR72, EC 2.4.1.18
  Transfers a segment of a (1->4)-alpha-D-glucan chain to a primary hydroxy group in a similar glucan chain.
  Evidence for the pathway: by sequence model
Member: Glucose-1-phosphate adenylyltransferase, gene glgC (Rru_A2246), UniProt Q2RS49, EC 2.7.7.27
  alpha-D-glucose 1-phosphate + ATP + H(+) = ADP-alpha-D-glucose + diphosphate [RHEA:12120]
  Function: Involved in the biosynthesis of ADP-glucose, a building block required for the elongation reactions to produce glycogen. Catalyzes the reaction between ATP and alpha-D-glucose 1-phosphate (G1P) to produce pyrophosphate and ADP-Glc.
  Evidence for the pathway: by sequence model
